# SCN4A-SCN1B complex

Organism: Homo sapiens
Source: CORUM
Cell line: HEK293 cells
Purification: electron microscopy
Reference: PMID 30190309

In human, there are nine subtypes of Nav channels, Nav1.1 to Nav1.9. Nav1.1, Nav1.2, Nav1.3, and Nav1.6 primarily function in the central nervous system. Nav1.4 and Nav1.5 work in skeletal muscle and heart, respectively, and Nav1.7, Nav1.8, and Nav1.9 are mainly found in the peripheral nervous system. The ion-conducting core subunits (alpha subunits) are sufficient for voltage-dependent ion permeation; however, membrane trafficking and channel properties are modulated by one or two beta subunits among four subtypes, beta1 to beta4.

Subunits (2):
- SCN4A (sodium voltage-gated channel alpha subunit 4): Sodium channel protein type 4 subunit alpha
- SCN1B (sodium voltage-gated channel beta subunit 1): Sodium channel regulatory subunit beta-1

Functions: regulation of sodium ion transport; voltage-gated sodium channel activity; sodium channel regulator activity; sodium ion transmembrane transport
Drugs: Lidocaine inhibits activity of SCN4A-SCN1B complex in rats (PMID: 28012039).
